Il18r1+Il18rap
Organism: Mus musculus

Ligands in cell-cell communication lists:
1. Il18 (Interleukin-18): listed by CellChatDB v2, LIANA mouse consensus; IL1 signalling; secreted signaling; KEGG: mmu04060